Organism: Burkholderia ambifaria (strain ATCC BAA-244 / DSM 16087 / CCUG 44356 / LMG 19182 / AMMD) (Burkholderia cepacia (strain AMMD))

Sub-pathway: protoheme from protoporphyrin-IX
Step 1 of 1: Ferrochelatase, gene hemH (Bamb_0640), UniProt Q0BI24, EC 4.98.1.1
  heme b + 2 H(+) = protoporphyrin IX + Fe(2+) [RHEA:22584]
  Location: Cytoplasm
  Function: Catalyzes the ferrous insertion into protoporphyrin IX.
  Evidence for the pathway: by sequence model

Pathway: protoheme biosynthesis (porphyrin-containing compound metabolism) in Burkholderia ambifaria (strain ATCC BAA-244 / DSM 16087 / CCUG 44356 / LMG 19182 / AMMD) (Burkholderia cepacia (strain AMMD)).
